SDP1 (SGD:S000001375)
Organism: Saccharomyces cerevisiae S288C
Type: Gene Ontology causal activity model

Annotated activities:
- SDP1 has MAP kinase tyrosine phosphatase activity [PMID 17495930]
- SDP1 has MAP kinase tyrosine/serine/threonine phosphatase activity [PMID 12220658]
- SDP1 acts in cell integrity MAPK cascade [PMID 11923319]
Other statements:
- SDP1 (located in cytoplasm) [PMID 11923319]
- SDP1 (located in nucleus) [PMID 11923319]